PPP3R2 (protein phosphatase 3, regulatory subunit B, beta)
Signalling relations curated in SPIKE. Organism: Homo sapiens.

- Member of: PPP3 (Calcineurin) (complex)